Regulon: HpxS regulon
Organism: Marinomonas sp. MWYL1
Source: RegPrecise 3
Regulator type: Transcription factor
Size: 3 genes in 1 operons
Method: comparative genomics reconstruction; positions are relative to the first gene's start codon
Biological process: Allantoin utilization
Regulator family: GntR/Others
Regulator locus tag: Mmwyl1_0471
Regulog: HpxS - Oceanospirillales/Alteromonadales

Regulated operons:
Operon hpxS-hyuE-hpxB
  Sites: AATTGTATACAATG at -252 (score 4.4); TATTGTGCACAATT at -116 (score 4.2); CATCGTATACAATT at -29 (score 4.2)
  hpxS (Mmwyl1_0471): Transcriptional regulator for allantoin utilization, GntR family
  hyuE (Mmwyl1_0470): Hydantoin racemase (EC 5.1.99.-)
  hpxB (Mmwyl1_0469): Allantoinase, urate catabolism protein
